MNXR165157: reaction in the MetaNetX namespace

Reaction: propanoate (MNXM1094052) + 2 CO2 (MNXM13) + acetate (MNXM26) + NH4(+) (MNXM729302) = H(+) (MNXM1) + dipicolinate (MNXM5133) + 4 H2O (WATER)
Mass and charge balanced.
Compounds:
- propanoate (MNXM1094052; chebi:17272), C3H5O2, charge -1, SMILES CCC(=O)[O-]
- CO2 (MNXM13; chebi:16526), CO2, charge 0, SMILES O=C=O
- acetate (MNXM26; chebi:30089), C2H3O2, charge -1, SMILES CC(=O)[O-]
- NH4(+) (MNXM729302; chebi:28938), H4N, charge 1, SMILES [H][N+]([H])([H])[H]
- H(+) (MNXM1; mnx:PROTON), H, charge 1, SMILES [H+]
- dipicolinate (MNXM5133; chebi:36167), C7H3NO4, charge -2, SMILES O=C([O-])C1=CC=CC(C(=O)[O-])=N1
- H2O (WATER; mnx:WATER), H2O, charge 0, SMILES [H]O[H]

The same reaction in each source database:
- MetaCyc RXN-20926: dipicolinate + 4 H2O + H+ => propanoate + acetate + ammonium + 2 CO2
